Reaction: NADH + 2,4-octadecadienoic acid + O2 = octadecatrienoate + NAD(+) + 2 H2O
Not balanced or not checked.
Compounds:
- NADH (MNXM10; chebi:57945), C21H27N7O14P2, charge -2, SMILES NC(=O)C1=CN([C@@H]2O[C@H](COP(=O)([O-])OP(=O)([O-])OC[C@H]3O[C@@H](N4C=NC5=C4N=CN=C5N)[C@H](O)[C@@H]3O)[C@@H](O)[C@H]2O)C=CC1
- 2,4-octadecadienoic acid (MNXM65294; lipidmapsM:LMFA01030306), C18H32O2, charge 0, SMILES CCCCCCCCCCCCC/C=C/C=C/C(=O)O
- O2 (MNXM735438; chebi:15379), O2, charge 0, SMILES O=O
- octadecatrienoate (MNXM65306; chebi:36434), CO2*, charge -1, SMILES [*]C(=O)[O-]
- NAD(+) (MNXM8; chebi:57540), C21H26N7O14P2, charge -1, SMILES NC(=O)C1=CC=C[N+]([C@@H]2O[C@H](COP(=O)([O-])OP(=O)([O-])OC[C@H]3O[C@@H](N4C=NC5=C4N=CN=C5N)[C@H](O)[C@@H]3O)[C@@H](O)[C@H]2O)=C1
- H2O (WATER; mnx:WATER), H2O, charge 0, SMILES [H]O[H]

The same reaction in each source database:
- ModelSEED: NADH + O2 + 3 H+ + Octadecadienoic Acid = 2 H2O + NAD + Octadecatrienoic Acid

Names: (18:3) Desaturase; JM_Cre_196
EC numbers: 1.14.99.-
Source identifiers: ModelSEED rxn33909
MetaNetX MNXR180420
